Organism: Yersinia pestis (strain Pestoides F)

Member: TDP-N-acetylfucosamine:lipid II N-acetylfucosaminyltransferase, gene wecF (YPDSF_3475), UniProt A4TRB6, EC 2.4.1.325
  beta-D-ManNAcA-(1->4)-alpha-D-GlcNAc-di-trans,octa-cis-undecaprenyl diphosphate + dTDP-4-acetamido-4,6-dideoxy-alpha-D-galactose = alpha-D-FucNAc4-(1->4)-beta-D-ManNAcA-(1->4)-D-GlcNAc-undecaprenyl diphosphate + dTDP + H(+) [RHEA:28759]
  Location: Cell inner membrane; Peripheral membrane protein
  Evidence for the pathway: by sequence model
Member: UDP-N-acetyl-D-mannosaminuronic acid transferase, gene wecG (YPDSF_3473), UniProt A4TRB4, EC 2.4.1.180
  UDP-N-acetyl-alpha-D-mannosaminouronate + N-acetyl-alpha-D-glucosaminyl-di-trans,octa-cis-undecaprenyl diphosphate = beta-D-ManNAcA-(1->4)-alpha-D-GlcNAc-di-trans,octa-cis-undecaprenyl diphosphate + UDP + H(+) [RHEA:28366]
  Function: Catalyzes the synthesis of Und-PP-GlcNAc-ManNAcA (Lipid II), the second lipid-linked intermediate involved in enterobacterial common antigen (ECA) synthesis.
  Evidence for the pathway: by sequence model
Member: Probable ECA polymerase, gene wzyE (YPDSF_3474), UniProt A4TRB5
  Location: Cell inner membrane; Multi-pass membrane protein
  Function: Probably involved in the polymerization of enterobacterial common antigen (ECA) trisaccharide repeat units.
  Evidence for the pathway: by sequence model

Pathway: enterobacterial common antigen biosynthesis (bacterial outer membrane biogenesis) in Yersinia pestis (strain Pestoides F).
